MNXR148193: (N-acetylneuraminyl)-galactosylglucosylceramide N-acetylgalactosaminyltransferase

Reaction: UDP (MNXM1102130) + GA2 (MNXM730802) = UDP-N-acetyl-D-galactosamine (MNXM730213) + Lactosylceramide (MNXM732117)
Not balanced or not checked.
Compounds:
- UDP (MNXM1102130; keggG:G10619)
- GA2 (MNXM730802; keggG:G00123)
- UDP-N-acetyl-D-galactosamine (MNXM730213; keggG:G10611)
- Lactosylceramide (MNXM732117; keggG:G00092)
EC numbers: 2.4.1.92 ((N-acetylneuraminyl)-galactosylglucosylceramide N-acetylgalactosaminyltransferase)

The same reaction in each source database:
- KEGG R05938: UDP-N-acetyl-D-galactosamine + Lactosylceramide <=> UDP + GA2
